Relations of Homo sapiens RNF40 in PhosphoSitePlus, through Pathway Commons

RNF40 has its phosphorylation controlled by ATM [PMID 17478428, 21362549].